CPT1B, carnitine palmitoyltransferase 1B (muscle) (Homo sapiens)

Lipid-related gene in the LIPID MAPS Proteome Database (LMP000520). Gene ID 1375. UniProt Q92523.

Synonyms: CPT1-M; CPT1M; CPTI; CPTI-M; M-CPT1; MCCPT1; MCPT1
Map Location: 22q13.33
EC Number: 2.3.1.21
Summary: The protein encoded by this gene, a member of the carnitine/choline acetyltransferase family, is the rate-controlling enzyme of the long-chain fatty acid beta-oxidation pathway in muscle mitochondria. This enzyme is required for the net transport of long-chain fatty acyl-CoAs from the cytoplasm into the mitochondria. Multiple transcript variants encoding different isoforms have been found for this gene, and read-through transcripts are expressed from the upstream locus that include exons from this gene. [provided by RefSeq, Jun 2009]
Catalytic Activity: Palmitoyl-CoA + L-carnitine = CoA + L- palmitoylcarnitine.
Pathway: Lipid metabolism; fatty acid beta-oxidation.
Similarity: Belongs to the carnitine/choline acetyltransferase family.
Subcellular Location: Mitochondrion outer membrane; Multi-pass membrane protein.
Tissue Specificity: Strong expression in heart and skeletal muscle. No expression in liver and kidney.
KEGG pathways: Adipocytokine signaling pathway; AMPK signaling pathway; PPAR signaling pathway
GO function: carnitine O-palmitoyltransferase activity (TAS)
GO process: carnitine shuttle (TAS); cellular lipid metabolic process (TAS); fatty acid beta-oxidation (TAS); small molecule metabolic process (TAS)
GO component: integral component of membrane (IEA); mitochondrial outer membrane (TAS); mitochondrion (IDA)
Domains: Acyltransferase ChoActase/COT/CPT